MAST2 (Homo sapiens): relations recorded in Comparative Toxicogenomics Database
This database curates links between chemicals and genes. Its gene-to-gene pairs are inferred by rule, often only because both genes are linked to the same chemical, so the cited papers may not show a direct effect.

MAST2 is affected by 4,4'-sulfonyldiphenol [PMID 31601247]; CGP 52608 [PMID 28238834]; FR900359 [PMID 37730182]; N(alpha)-methyl-L-tryptophan [PMID 31054353]; all-trans-retinoic acid [PMID 33167477]; aristolochic acid A [PMID 33212167]; benzo[a]pyrene [PMID 30157460]; bisphenol A [PMID 31601247]; caffeine [PMID 35688186]; copper(II) sulfate [PMID 19549813]; coumarin [PMID 35688186]; dicrotophos [PMID 28302478]; fulvestrant [PMID 31601247]; genistein [PMID 26865667]; paracetamol [PMID 29067470]; quercetin [PMID 35688186].
MAST2 is in a complex with RORA.